Organism: Homo sapiens

Regulation collected from pathway and interaction resources:
1. ADRM1+PSMA1+PSMA2+PSMA3+PSMA4+PSMA5+PSMA6+PSMA7+PSMB1+PSMB2+PSMB3+PSMB4+PSMB5+PSMB6+PSMB7+PSMC1+PSMC2+PSMC3+PSMC4+PSMC5+PSMC6+PSMD1+PSMD11+PSMD12+PSMD13+PSMD14+PSMD2+PSMD3+PSMD4+PSMD6+PSMD7+PSMD8+SEM1 complex inhibits [this complex] [SIGNOR; PMID 15571818]

Target: N+RPS27A
Identifier: complex of P59595_P62979